# TIM23(sort) complex (ROMO1, TIMM17A, TIMM21, TIMM23, TIMM50), mitochondrial

Organism: Homo sapiens
Source: CORUM
Cell line: HEK293T cell line
Purification: coimmunoprecipitation; mass spectrometry studies of complexes
Reference: PMID 30598479

Expected subunits of the TIM23 complex such as TIM17A, TIM17B, and TIM44 with TIM23, TIM21, and TIM50 were identified. Additionally, in all analyses, a protein named ROMO1 (ROS modulator 1) was identified. ROMO1 participates in coupling TIM21 to the TIM23 complex. Human TIM21 associates with the TIM23 complex but is dispensable for protein import. In addition, it is a constituent of the MITRAC complex, which represents anassembly intermediate of cytochrome c oxidase. ROMO1 as a translocase constituent with an exceptionally short half-life.

Subunits (5):
- ROMO1 (reactive oxygen species modulator 1): Reactive oxygen species modulator 1
- TIMM17A (translocase of inner mitochondrial membrane 17A): Mitochondrial import inner membrane translocase subunit Tim17-A
- TIMM21 (translocase of inner mitochondrial membrane 21): Mitochondrial import inner membrane translocase subunit Tim21
- TIMM23 (translocase of inner mitochondrial membrane 23): Mitochondrial import inner membrane translocase subunit Tim23
- TIMM50 (translocase of inner mitochondrial membrane 50): Mitochondrial import inner membrane translocase subunit TIM50

Synonyms: TIM23 subcomplex
Functions: mitochondrion; mitochondrial inner membrane; TIM23 mitochondrial import inner membrane translocase complex; protein targeting to mitochondrion; mitochondrial transport; protein transport
